KASH5
Organism: Homo sapiens
Identifier: Q8N6L0
Protein name: Protein KASH5

Regulation collected from pathway and interaction resources:
- Binding partners, no direction known: BAG5 [HuRI, IntAct; PMID 25416956, 32296183]; BCL2L2 [HuRI, InnateDB, IntAct; PMID 25416956, 27107012, 32296183]; CCDC87 [HPRD, SPIKE; PMID 16189514]; CDC73 [HINT, IntAct; PMID 25910212, 25416956]; CRABP2 [HuRI, IntAct; PMID 25416956, 32296183]; CYBC1 [HuRI, IntAct; PMID 25416956, 32296183]; EMD [HINT, HuRI, IntAct; PMID 25910212, 27107012, 32296183]; FATE1 [HuRI, IntAct; PMID 25416956, 32296183]; GALNT2 [HuRI, IntAct; PMID 25416956, 32296183]; GOSR2 [HuRI, IntAct; PMID 25416956, 32296183]; GPR25 [HuRI, IntAct; PMID 25416956, 32296183]; JAGN1 [HuRI, IntAct; PMID 25416956, 32296183]; LHFPL5 [HINT, HuRI, IntAct; PMID 25910212, 25416956, 32296183]; MTX2 [HuRI, IntAct; PMID 25416956, 32296183]; NRIP3 [HuRI, IntAct; PMID 25416956, 32296183]; PPP1R18 [HuRI, IntAct; PMID 25416956, 32296183]; RIPPLY2 [HuRI, IntAct; PMID 25416956, 27107012, 32296183]; RNF146 [HuRI, IntAct; PMID 27107012, 32296183]; SENP2 [HuRI, IntAct; PMID 25416956, 32296183]; SERP2 [HuRI, IntAct; PMID 25416956, 32296183]; SGTA [HuRI, IntAct; PMID 25416956, 27107012, 32296183]; SLC30A2 [HINT, HuRI, IntAct; PMID 25910212, 25416956, 32296183]; SLC41A2 [HuRI, IntAct; PMID 25416956, 32296183]; STX5 [HuRI, IntAct; PMID 25416956, 32296183]; SUN1 [HINT, IntAct; PMID 33393904]; SUN2 [HINT, IntAct; PMID 33058875, 33393904]; TMEM11 [HuRI, IntAct; PMID 27107012, 32296183]; TRAF3IP3 [HuRI, IntAct; PMID 25416956, 32296183]

Intercellular roles and location: intracellular, transmembrane